Relations of Homo sapiens RUNX1 in Comparative Toxicogenomics Database, through Pathway Commons
Pathway Commons computed the links between genes from records about chemicals. Many just mean that two genes share a chemical or a treatment in the cited papers.

RUNX1 has its expression controlled by AHR [PMID 35687267]; NFE2L2 [PMID 23023193]; TGFB1 [PMID 30165855].
RUNX1 has its state changed by SLC28A1 [PMID 18945643, 19139132].
RUNX1 is affected by (-)-cotinine [PMID 22851337]; 1-methyltryptophan [PMID 35687267]; 17beta-estradiol [PMID 30165855, 31614463]; 17beta-hydroxy-5alpha-androstan-3-one [PMID 29581250]; 2,3,7,8-tetrachlorodibenzodioxine [PMID 19933214, 22903824, 26290441, 33387578]; 4,4'-sulfonyldiphenol [PMID 31601247]; 5-azacytidine [PMID 18945643]; Aflatoxin B2 alpha [PMID 30157460]; CGP 52608 [PMID 28238834]; Cinobufagin [PMID 35447139]; Copper [PMID 30911355, 31162603]; DDE [PMID 27589886]; Indeno[1,2,3-cd]pyrene [PMID 35687267]; N(alpha)-methyl-L-tryptophan [PMID 31054353]; Silver [PMID 26014281]; Tungsten carbide [PMID 20105288]; aflatoxin B1 [PMID 22100608, 27153756, 30157460]; all-trans-retinoic acid [PMID 15498508, 20530235, 23724009]; arsenite(3-) [PMID 23974009]; asbestos [PMID 17297452]; benzene [PMID 19162166]; benzo[a]pyrene [PMID 26238291, 27901495, 30157460, 32234424, 32417428]; benzo[e]pyrene [PMID 30157460]; beryllium sulfate [PMID 16314022]; bis(2-ethylhexyl) phthalate [PMID 31163220].
RUNX1 is affected by bisphenol A [PMID 31601247]; butanal [PMID 26079696]; cadmium atom [PMID 35301059]; caffeine [PMID 35688186]; calcitriol [PMID 16002434, 21592394]; chelator [PMID 30911355, 31162603]; chloroacetaldehyde [PMID 25596134]; cidofovir anhydrous [PMID 25596134]; cisplatin [PMID 22023808, 25596134, 27392435, 27594783]; clodronic acid [PMID 25596134]; cobalt atom [PMID 20105288]; cobalt dichloride [PMID 20105288]; copper(II) sulfate [PMID 19549813]; crocidolite asbestos [PMID 17331233, 25757056]; dicrotophos [PMID 28302478]; dioxygen [PMID 25596134]; diuron [PMID 35967413]; doxorubicin [PMID 29803840, 30031762]; etoposide [PMID 28624474]; fulvestrant [PMID 31601247]; gold molecular entity [PMID 34973136]; hydroxyurea [PMID 16532439]; indometacin [PMID 24737281]; irinotecan [PMID 15956246]; leflunomide [PMID 28988120].
RUNX1 is affected by malathion [PMID 28624474]; medroxyprogesterone acetate [PMID 18497975]; methapyrilene [PMID 30157460]; ochratoxin A [PMID 30763683]; paracetamol [PMID 29067470, 33387578]; permethrin [PMID 28624474]; silicon dioxide [PMID 25895662]; sodium arsenite [PMID 28589171]; tamibarotene [PMID 15498508]; tamoxifen [PMID 15590111, 25123088]; tanespimycin [PMID 33609515]; testosterone [PMID 21592394]; troglitazone [PMID 19140230]; urethane [PMID 28818685]; valproic acid [PMID 29154799].
RUNX1 is in a complex with CCL3; KIR2DL2; KIR2DL4; RORA.